BIO7 Scer pimeloyl-CoA synthetase involved in biotin biosynthesis
Organism: Saccharomyces cerevisiae S288C
Type: Gene Ontology causal activity model

Activities:
1. 6-carboxyhexanoate-CoA ligase activity, enabled by S000125022 [sequence alignment: PMID 18073433]
   occurs in: cellular_component [GO_REF:0000015]
   part of: biotin biosynthetic process [PMID 18073433]

Gene products: S000125022